Dimethylallyl diphosphate biosynthesis in Macaca fascicularis (Crab-eating macaque) (Cynomolgus monkey)

Class: Isoprenoid biosynthesis

Sub-pathway: dimethylallyl diphosphate from isopentenyl diphosphate
Step 1 of 1: Isopentenyl-diphosphate Delta-isomerase 1, gene IDI1, UniProt Q4R4W5, EC 5.3.3.2
  isopentenyl diphosphate = dimethylallyl diphosphate [RHEA:23284]
  Cofactors: Mg(2+)
  Location: Peroxisome
  Function: Catalyzes the 1,3-allylic rearrangement of the homoallylic substrate isopentenyl (IPP) to its highly electrophilic allylic isomer, dimethylallyl diphosphate (DMAPP).
  Evidence for the pathway: by similarity
